One subsystem of Recon 2, a genome-scale metabolic model of Homo sapiens, version 2.04: 59 reactions and 15 genes.

reaction | equation | compartment | EC | gene rule | PMID
formimidoyltransferase cyclodeaminase | 2 H+ + 5-Formiminotetrahydrofolate → Ammonium + 5,10-Methenyltetrahydrofolate | cytosol | 4.3.1.4 | (FTCD) or (FTCD) | 14697341
methenyltetrahydrofolate cyclohydrolase | H2O + 5,10-Methenyltetrahydrofolate ⇌ 10-Formyltetrahydrofolate + H+ | cytosol | 3.5.4.9 | (MTHFD1) or (MTHFD2P1) or (MTHFD2L) | 2786332
folylpolyglutamate synthetase (10fthf) | 10-Formyltetrahydrofolate + ATP + 4 L-glutamate(1-) → 10-formyltetrahydrofolate-[Glu](5) + 3 H2O + ADP + H+ + phosphate | cytosol | 6.3.2.17 | FPGS | 10777604
folylpolyglutamate synthetase (10fthf) | 10-formyltetrahydrofolate-[Glu](5) + ATP + L-glutamate(1-) → 10-formyltetrahydrofolate-[Glu](6) + ADP + H+ + phosphate | cytosol | 6.3.2.17 | FPGS | 10777604
folylpolyglutamate synthetase (10fthf) | 10-formyltetrahydrofolate-[Glu](6) + ATP + L-glutamate(1-) → 10-formyltetrahydrofolate-[Glu](7) + ADP + H+ + phosphate | cytosol | 6.3.2.17 | FPGS | 10777604
formyltetrahydrofolate dehydrogenase | 10-Formyltetrahydrofolate + H2O + NADP+ → H+ + NADPH + CO2 + 5,6,7,8-Tetrahydrofolate | cytosol | 1.5.1.6 | (ALDH1L1) or (ALDH1L2) | 2733692
dihydrofolate reductase | H+ + NADPH + 7,8-Dihydrofolate ⇌ NADP+ + 5,6,7,8-Tetrahydrofolate | cytosol | 1.5.1.3 | DHFR | 6504041
folylpolyglutamate synthetase | ATP + 4 L-glutamate(1-) + 5,6,7,8-Tetrahydrofolate → 3 H2O + ADP + H+ + phosphate + pentaglutamyl folate (THF) | cytosol | 6.3.2.17 | FPGS | 10777604
folylpolyglutamate synthetase | ATP + L-glutamate(1-) + pentaglutamyl folate (THF) → ADP + H+ + phosphate + hexaglutamyl folate (THF) | cytosol | 6.3.2.17 | FPGS | 10777604
folylpolyglutamate synthetase | ATP + L-glutamate(1-) + hexaglutamyl folate (THF) → ADP + H+ + phosphate + heptaglutamyl folate (THF) | cytosol | 6.3.2.17 | FPGS | 10777604
Formate-tetrahydrofolate ligase | ATP + 5,6,7,8-Tetrahydrofolate + Formate → 10-Formyltetrahydrofolate + ADP + phosphate | cytosol | - | (MTHFD1) or (LOC286297) | -
folylpolyglutamyl synthetase  EC:6.3.2.17 | 6 H2O + 6 ATP + 6 L-glutamate(1-) + 5,6,7,8-Tetrahydrofolate → 6 ADP + 6 phosphate + THF-hexaglutamate | cytosol | 6.3.2.17 | FPGS | 16859665, 2645826, 2695555, 7027025, 7142207 Closed in the default model.
gamma-glutamyl hydrolase  EC:3.4.19.9 | THF-hexaglutamate → 6 L-glutamate(1-) + 5,6,7,8-Tetrahydrofolate | cytosol | 3.4.19.9 | GGH | 12909365, 16859665 Closed in the default model.
folylpolyglutamate synthetase (DHF) | ATP + 4 L-glutamate(1-) + 7,8-Dihydrofolate → 3 H2O + ADP + H+ + phosphate + pentaglutamyl folate (DHF) | cytosol | 6.3.2.17 | FPGS | 10777604
folylpolyglutamate  synthetase (DHF) | ATP + L-glutamate(1-) + pentaglutamyl folate (DHF) → ADP + H+ + phosphate + hexaglutamyl folate (DHF) | cytosol | 6.3.2.17 | FPGS | 10777604
folylpolyglutamate synthetase (DHF) | ATP + L-glutamate(1-) + hexaglutamyl folate (DHF) → ADP + H+ + phosphate + heptaglutamyl folate (DHF) | cytosol | 6.3.2.17 | FPGS | 10777604
methylenetetrahydrofolate dehydrogenase (NADP) | NADP+ + 5,10-Methylenetetrahydrofolate ⇌ NADPH + 5,10-Methenyltetrahydrofolate | cytosol | 1.5.1.5 | (MTHFD1) or (MTHFR) | 2786332
methylenetetrahydrofolate dehydrogenase (NAD) | NAD+ + 5,10-Methylenetetrahydrofolate ⇌ NADH + 5,10-Methenyltetrahydrofolate | cytosol | 1.5.1.5 | (MTHFD2P1) or (MTHFD2L) or (MTHFD2) | 2786332
5-formethyltetrahydrofolate cyclo-ligase | ATP + 5-formyltetrahydrofolate(2-) → ADP + phosphate + 5,10-Methenyltetrahydrofolate | cytosol | 6.3.3.2 | MTHFS | 12764149
Gamma-glutamyl hydrolase (10FTHF7GLU), extracellular | H2O + 10-formyltetrahydrofolate-[Glu](7) → L-glutamate(1-) + 10-formyltetrahydrofolate-[Glu](6) | extracellular space | - | GGH | 11375437, 2867095, 9614206
Gamma-glutamyl hydrolase (10FTHF6GLU), extracellular | H2O + 10-formyltetrahydrofolate-[Glu](6) → L-glutamate(1-) + 10-formyltetrahydrofolate-[Glu](5) | extracellular space | - | GGH | 11375437, 2867095, 9614206
Gamma-glutamyl hydrolase (10FTHF5GLU), extracellular | 4 H2O + 10-formyltetrahydrofolate-[Glu](5) → 4 L-glutamate(1-) + 10-Formyltetrahydrofolate | extracellular space | - | GGH | 11375437, 2867095, 9614206
Gamma-glutamyl hydrolase (10FTHF7GLU), lysosomal | 10-formyltetrahydrofolate-[Glu](7) + H2O → 10-formyltetrahydrofolate-[Glu](6) + L-glutamate(1-) | lysosome | - | GGH | 11375437, 2867095, 9614206
Gamma-glutamyl hydrolase (10FTHF6GLU), lysosomal | 10-formyltetrahydrofolate-[Glu](6) + H2O → 10-formyltetrahydrofolate-[Glu](5) + L-glutamate(1-) | lysosome | - | GGH | 11375437, 2867095, 9614206
Gamma-glutamyl hydrolase (10FTHF5GLU), lysosomal | 10-formyltetrahydrofolate-[Glu](5) + 4 H2O → 10-Formyltetrahydrofolate + 4 L-glutamate(1-) | lysosome | - | GGH | 11375437, 2867095, 9614206
Gamma-glutamyl hydrolase (7DHF), extracellular | H2O + heptaglutamyl folate (DHF) → L-glutamate(1-) + hexaglutamyl folate (DHF) | extracellular space | - | GGH | 11375437, 2867095, 9614206
Gamma-glutamyl hydrolase (6DHF), extracellular | H2O + hexaglutamyl folate (DHF) → L-glutamate(1-) + pentaglutamyl folate (DHF) | extracellular space | - | GGH | 11375437, 2867095, 9614206
Gamma-glutamyl hydrolase (5DHF), extracellular | 4 H2O + pentaglutamyl folate (DHF) → 4 L-glutamate(1-) + 7,8-Dihydrofolate | extracellular space | - | GGH | 11375437, 2867095, 9614206
Gamma-glutamyl hydrolase (7DHF), lysosomal | H2O + heptaglutamyl folate (DHF) → hexaglutamyl folate (DHF) + L-glutamate(1-) | lysosome | - | GGH | 11375437, 2867095, 9614206
Gamma-glutamyl hydrolase (6DHF), lysosomal | H2O + hexaglutamyl folate (DHF) → pentaglutamyl folate (DHF) + L-glutamate(1-) | lysosome | - | GGH | 11375437, 2867095, 9614206
Gamma-glutamyl hydrolase (5DHF), lysosomal | 4 H2O + pentaglutamyl folate (DHF) → 7,8-Dihydrofolate + 4 L-glutamate(1-) | lysosome | - | GGH | 11375437, 2867095, 9614206
Gamma-glutamyl hydrolase (7THF), extracellular | H2O + heptaglutamyl folate (THF) → L-glutamate(1-) + hexaglutamyl folate (THF) | extracellular space | - | GGH | 11375437, 2867095, 9614206
Gamma-glutamyl hydrolase (6THF), extracellular | H2O + hexaglutamyl folate (THF) → L-glutamate(1-) + pentaglutamyl folate (THF) | extracellular space | - | GGH | 11375437, 2867095, 9614206
Gamma-glutamyl hydrolase (5THF), extracellular | 4 H2O + pentaglutamyl folate (THF) → 4 L-glutamate(1-) + 5,6,7,8-Tetrahydrofolate | extracellular space | - | GGH | 11375437, 2867095, 9614206
Gamma-glutamyl hydrolase (7THF), lysosomal | H2O + heptaglutamyl folate (THF) → hexaglutamyl folate (THF) + L-glutamate(1-) | lysosome | - | GGH | 11375437, 2867095, 9614206
Gamma-glutamyl hydrolase (6THF), lysosomal | H2O + hexaglutamyl folate (THF) → pentaglutamyl folate (THF) + L-glutamate(1-) | lysosome | - | GGH | 11375437, 2867095, 9614206
Gamma-glutamyl hydrolase (5THF), lysosomal | 4 H2O + pentaglutamyl folate (THF) → 4 L-glutamate(1-) + 5,6,7,8-Tetrahydrofolate | lysosome | - | GGH | 11375437, 2867095, 9614206
methylenetetrahydrofolate dehydrogenase (NAD), mitochondrial | NAD+ + 5,10-Methylenetetrahydrofolate ⇌ NADH + 5,10-Methenyltetrahydrofolate | mitochondrion | 1.5.1.5 | MTHFD2 | 8218174
methenyltetrahydrifikate cyclohydrolase, mitochondrial | H2O + 5,10-Methenyltetrahydrofolate ⇌ 10-Formyltetrahydrofolate + H+ | mitochondrion | 3.5.4.9 | (MTHFD1L) or (MTHFD2) | 12937168
folylpolyglutamate synthetase (10fthf), mitochondrial | 10-Formyltetrahydrofolate + 4 L-glutamate(1-) + ATP → 10-formyltetrahydrofolate-[Glu](5) + H+ + 3 H2O + ADP + phosphate | mitochondrion | 6.3.2.17 | FPGS | 10777604
folylpolyglutamate synthetase (10fthf), mitochondrial | 10-formyltetrahydrofolate-[Glu](5) + L-glutamate(1-) + ATP → 10-formyltetrahydrofolate-[Glu](6) + H+ + ADP + phosphate | mitochondrion | 6.3.2.17 | FPGS | 10777604
folylpolyglutamate synthetase (10fthf), mitochondrial | 10-formyltetrahydrofolate-[Glu](6) + L-glutamate(1-) + ATP → 10-formyltetrahydrofolate-[Glu](7) + H+ + ADP + phosphate | mitochondrion | 6.3.2.17 | FPGS | 10777604
methylenetetrahydrofolate dehydrogenase (NADP), mitochondrial | NADP+ + 5,10-Methylenetetrahydrofolate ⇌ NADPH + 5,10-Methenyltetrahydrofolate | mitochondrion | 1.5.1.5 | (MTHFD1L) or (MTHFD2) or (MTHFD1) | 12937168, 8218174
S-Aminomethyldihydrolipoylprotein:(6S)-tetrahydrofolate aminomethyltransferase (ammonia-forming) One carbon pool by folate EC:2.1.2.10 | H2O + 5,10-Methenyltetrahydrofolate → H+ + 5-formyltetrahydrofolate(2-) | mitochondrion | 2.1.2.10 | AMT | 7916605
5-Formyltetrahydrofolate cyclo-ligase (ADP-forming) One carbon pool by folate EC:6.3.3.2 | ATP + 5-formyltetrahydrofolate(2-) → ADP + phosphate + 5,10-Methenyltetrahydrofolate | mitochondrion | 6.3.3.2 | MTHFS | 12207015, 12764149, 8522195
Dihydrofolate:NADP+ oxidoreductase One carbon pool by folate / Folate biosynthesis EC:1.5.1.3 | NADPH + Folate → NADP+ + 7,8-Dihydrofolate | mitochondrion | 1.5.1.3 | DHFR | 15153070, 16171773, 1631094, 4396284, 6882460, 962851
folylpolyglutamate synthetase (DHF), mitochondrial | 4 L-glutamate(1-) + ATP + 7,8-Dihydrofolate → H+ + 3 H2O + ADP + phosphate + pentaglutamyl folate (DHF) | mitochondrion | 6.3.2.17 | FPGS | 10777604
folylpolyglutamate  synthetase (DHF), mitochondrial | L-glutamate(1-) + ATP + pentaglutamyl folate (DHF) → H+ + hexaglutamyl folate (DHF) + ADP + phosphate | mitochondrion | 6.3.2.17 | FPGS | 10777604
folylpolyglutamate synthetase (DHF), mitochondrial | L-glutamate(1-) + hexaglutamyl folate (DHF) + ATP → H+ + heptaglutamyl folate (DHF) + ADP + phosphate | mitochondrion | 6.3.2.17 | FPGS | 10777604
5,6,7,8-Tetrahydrofolate:NADP+ oxidoreductase One carbon pool by folate / Folate biosynthesis EC:1.5.1.3 | H+ + NADPH + 7,8-Dihydrofolate → NADP+ + 5,6,7,8-Tetrahydrofolate | mitochondrion | 1.5.1.3 | DHFR | 15153070, 16171773, 1631094, 6882460, 962851
folylpolyglutamate synthetase, mitochondrial | 4 L-glutamate(1-) + ATP + 5,6,7,8-Tetrahydrofolate → H+ + 3 H2O + pentaglutamyl folate (THF) + ADP + phosphate | mitochondrion | 6.3.2.17 | FPGS | 10777604
folylpolyglutamate synthetase, mitochondrial | L-glutamate(1-) + pentaglutamyl folate (THF) + ATP → H+ + hexaglutamyl folate (THF) + ADP + phosphate | mitochondrion | 6.3.2.17 | FPGS | 10777604
folylpolyglutamate synthetase, mitochondrial | L-glutamate(1-) + hexaglutamyl folate (THF) + ATP → H+ + heptaglutamyl folate (THF) + ADP + phosphate | mitochondrion | 6.3.2.17 | FPGS | 10777604
formate-tetrahydrofolate ligase, mitochondrial | ATP + Formate + 5,6,7,8-Tetrahydrofolate → 10-Formyltetrahydrofolate + ADP + phosphate | mitochondrion | 6.3.4.3 | (MTHFD1L) or (MTHFD1) | 12937168
folate reductase | NADPH + Folate → NADP+ + 7,8-Dihydrofolate | cytosol | 1.5.1.3 | DHFR | -
5,6,7,8-Tetrahydrofolate:NAD+ oxidoreductase One carbon pool by folate EC:1.5.1.3 | H+ + NADH + 7,8-Dihydrofolate → NAD+ + 5,6,7,8-Tetrahydrofolate | cytosol | 1.5.1.3 | DHFR | 15153070, 1631094, 6882460
Dihydrofolate:NAD+ oxidoreductase Folate biosynthesis EC:1.5.1.3 | NAD+ + 7,8-Dihydrofolate ⇌ NADH + Folate | cytosol | 1.5.1.3 | DHFR | 15153070, 1631094, 6882460
5-methyltetrahydrofolate:NAD+ oxidoreductase One carbon pool by folate / Methane metabolism EC:1.5.1.20 | NAD+ + 5-Methyltetrahydrofolate ⇌ 2 H+ + NADH + 5,10-Methylenetetrahydrofolate | cytosol | 1.5.1.20 | MTHFR | 1119805, 2383427
5,10-methylenetetrahydrofolatereductase (NADPH) | 2 H+ + NADPH + 5,10-Methylenetetrahydrofolate → NADP+ + 5-Methyltetrahydrofolate | cytosol | 1.5.1.20 | MTHFR | -

Genes: DHFR, FPGS, FTCD, MTHFS, ALDH1L1, ALDH1L2, MTHFD1, LOC286297, MTHFD1L, GGH, MTHFD2P1, MTHFD2L, MTHFD2, MTHFR, AMT

Subsystem: Folate metabolism